Glycine regulon
Clostridium beijerincki NCIMB 8052, RegPrecise 3

Biological process: Glycine metabolism
Effector: Glycine
Regulator family: RF00504
Regulog: Glycine - Clostridiaceae
Regulator type: RNA regulatory element
Size: 2 genes in 2 operons
Method: comparative genomics reconstruction; positions are relative to the first gene's start codon

Regulated operons:
- COG2860. Element: TGTGACGAATTTGGG... at -237 (score 48.4); CTGACGAAACTCTGG... at -155 (score 39.1). Genes: COG2860 (Cbei_2529): membrane protein of unknown function UPF0126.
- aroP. Element: GATGAAGATAGCGGG... at -316 (score 47.2); ACCTTGGAGAGACTC... at -220 (score 52.6). Genes: aroP (Cbei_3972): D-serine/D-alanine/glycine transporter.
